TNKS (Homo sapiens): relations recorded in PhosphoSitePlus

TNKS has its phosphorylation controlled by GSK3B [PMID 17026964, 21818122]; PLK1 [PMID 17026964, 21818122].